A KEGG ortholog group

Functional classification
  KEGG Orthology (KO) > Brite Hierarchies > Protein families: signaling and cellular processes > Two-component system
  Two-component system > Other families > PdtaS-PdtaR

The ortholog described above: two-component system, response regulator PdtaR
KEGG ortholog K22010
Symbol: pdtaR

Genes in model organisms
  Mycobacterium tuberculosis H37Rv: Rv1626

Cross-references
  COG: COG3707
  GO: 0000156

References
  Morth JP et al. A novel two-component system found in Mycobacterium tuberculosis. FEBS Lett 579:4145-8 (2005) doi:10.1016/j.febslet.2005.06.043
